Transport in Acinetobacter baylyi ADP1
Subsystem of OptFlux repository model iAbaylyiV4, a genome-scale metabolic model of Acinetobacter baylyi ADP1. It holds 148 reactions and 132 genes.
The model file names no subsystems; reactions are grouped by the subsystem or pathway that their identifiers have in BiGG, VMH, KEGG or MetaCyc, so a group may be only a fragment of its pathway.

1. cytochrome oxidase bo (CYT-UBIQUINOL-OXID-O-RXN)
   o2 [cytosol] + 8 h+ [cytosol] + 2 ubiquinol(40) [cytosol] -> 2 ubiquinone(40) [cytosol] + 2 h2o [cytosol] + 8 h+ [periplasm]
   Genes: ACIAD_RS11100 [ACIAD2428] and cyoC [ACIAD2427] and cyoB [ACIAD2426] and cyoA [ACIAD2425]

2. transport of hexanoate [extraorganism;cytosol](secondary symport) (TRANS-RXN-C6:0)
   hexanoate [extraorganism] + h+ [periplasm] <-> h+ [cytosol] + hexanoate [cytosol]
   Genes: ACIAD_RS03860 [ACIAD0835] or ACIAD_RS06595 [ACIAD1427] or ACIAD_RS12605 [ACIAD2788] or ACIAD_RS15345 [ACIAD3392]

3. transport of adenosine [extraorganism;cytosol](secondary symport) (TRANS-RXN-ADENOSINE)
   adenosine [extraorganism] + h+ [periplasm] <-> h+ [cytosol] + adenosine [cytosol]
   Genes: ACIAD_RS10920 [ACIAD2389]

4. transport of deoxyuridine [extraorganism;cytosol](secondary symport) (TRANS-RXN-DEOXYURIDINE)
   deoxyuridine [extraorganism] + h+ [periplasm] -> h+ [cytosol] + deoxyuridine [cytosol]
   Genes: ACIAD_RS10920 [ACIAD2389]

5. transport of l-glutamine [extraorganism;cytosol](passive) (TRANS-RXN-GLN)
   l-glutamine [extraorganism] -> l-glutamine [cytosol]

6. transport of benzylacetate [extraorganism;cytosol](passive) (TRANS-RXN-CPD-6501)
   benzylacetate [extraorganism] <-> benzylacetate [cytosol]

7. transport of d-aspartate [extraorganism;cytosol](passive) (TRANS-RXN-CPD-302)
   d-aspartate [extraorganism] -> d-aspartate [cytosol]

8. transport of l-ornithine [extraorganism;cytosol](secondary antiport) (TRANS-RXNIM-5812-BIS)
   h+ [cytosol] + l-ornithine [extraorganism] <-> l-ornithine [cytosol] + h+ [periplasm]
   Genes: ACIAD_RS06545 [ACIAD1417]

9. transport of benzyl alcohol [extraorganism;cytosol](passive) (TRANS-RXN-BENZYL-ALCOHOL)
   benzyl alcohol [extraorganism] -> benzyl alcohol [cytosol]

10. transport of ethane sulfonate [extraorganism;cytosol](primary active atp) (TRANS-RXN-ETHANESULFONATE)
   ethane sulfonate [extraorganism] + h2o [cytosol] + atp [cytosol] -> phosphate [cytosol] + adp [cytosol] + ethane sulfonate [cytosol]
   Genes: ACIAD_RS00175 [ACIAD0034] and ssuC [ACIAD0035] and ACIAD_RS00190 [ACIAD0037] and ACIAD_RS00195 [ACIAD0038] or ACIAD_RS07020 [ACIAD1523] and ACIAD_RS07025 [ACIAD1524] and ACIAD_RS07030 [ACIAD1525] and ACIAD_RS07035 [ACIAD1526] or ACIAD_RS07275 [ACIAD1586] and ACIAD_RS07280 [ACIAD1587] and ACIAD_RS07310 [ACIAD1593] and ACIAD_RS07350 [ACIAD1601]

11. transport of acetoacetate [extraorganism;cytosol](passive) (TRANS-RXN-3-KETOBUTYRATE)
   acetoacetate [extraorganism] -> acetoacetate [cytosol]

12. transport of octanoate [extraorganism;cytosol](secondary symport) (TRANS-RXN-C8:0)
   octanoate [extraorganism] + h+ [periplasm] <-> h+ [cytosol] + octanoate [cytosol]
   Genes: ACIAD_RS03860 [ACIAD0835] or ACIAD_RS06595 [ACIAD1427] or ACIAD_RS12605 [ACIAD2788] or ACIAD_RS15345 [ACIAD3392]

13. transport of homoserine [cytosol;extraorganism](secondary antiport) (TRANS-RXN-242A)
   homoserine [cytosol] + h+ [periplasm] -> h+ [cytosol] + homoserine [extraorganism]
   Genes: ACIAD_RS00805 [ACIAD0173] or ACIAD_RS14340 [ACIAD3166]

14. transport of deoxyadenosine [extraorganism;cytosol](secondary symport) (TRANS-RXN-DEOXYADENOSINE)
   deoxyadenosine [extraorganism] + h+ [periplasm] -> h+ [cytosol] + deoxyadenosine [cytosol]
   Genes: ACIAD_RS10920 [ACIAD2389]

15. transport of beta-d-glucose [extraorganism;periplasm](passive) (RXNIM-3877)
   beta-d-glucose [extraorganism] <-> beta-d-glucose [periplasm]
   Genes: ACIAD_RS13475 [ACIAD2984] or ACIAD_RS07905 [ACIAD1715]

16. transport of deoxyinosine [extraorganism;cytosol](secondary symport) (TRANS-RXN-DEOXYINOSINE)
   deoxyinosine [extraorganism] + h+ [periplasm] -> h+ [cytosol] + deoxyinosine [cytosol]
   Genes: ACIAD_RS10920 [ACIAD2389]

17. transport of taurine [extraorganism;cytosol](primary active atp) (TRANS-RXN-TAURINE)
   taurine [extraorganism] + h2o [cytosol] + atp [cytosol] -> phosphate [cytosol] + adp [cytosol] + taurine [cytosol]
   Genes: ACIAD_RS08815 [ACIAD1914] and ACIAD_RS06765 [ACIAD1463] and ACIAD_RS06775 [ACIAD1465] and ACIAD_RS06770 [ACIAD1464] or ACIAD_RS07020 [ACIAD1523] and ACIAD_RS07025 [ACIAD1524] and ACIAD_RS07030 [ACIAD1525] and ACIAD_RS07035 [ACIAD1526] or ACIAD_RS07275 [ACIAD1586] and ACIAD_RS07280 [ACIAD1587] and ACIAD_RS07310 [ACIAD1593] and ACIAD_RS07350 [ACIAD1601]

18. transport of l-tryptophan [extraorganism;cytosol](secondary symport) (TRANS-RXN-TRP)
   l-tryptophan [extraorganism] + h+ [periplasm] <-> h+ [cytosol] + l-tryptophan [cytosol]
   Genes: ACIAD_RS06180 [ACIAD1343] or ACIAD_RS13410 [ACIAD2969]

19. transport of phosphate [extraorganism;cytosol](secondary antiport) (TRANS-RXN-PI-ABC)
   phosphate [extraorganism] + h2o [cytosol] + atp [cytosol] -> 2 phosphate [cytosol] + adp [cytosol]
   Genes: ACIAD_RS05580 [ACIAD1212] and pstC [ACIAD1213] and pstA [ACIAD1214] and pstB [ACIAD1215]

20. transport of l-aspartate [extraorganism;cytosol](secondary symport) (TRANS-RXNIM-5855)
   l-aspartate [extraorganism] + h+ [periplasm] -> h+ [cytosol] + l-aspartate [cytosol]
   Genes: gltP [ACIAD0481]

21. gluconate permease (RXNIM-3902)
   pqqh2 [periplasm] + gluconate [periplasm] -> pqq [periplasm] + gluconate [cytosol]
   Genes: ACIAD_RS02475 [ACIAD0544]

22. transport of deoxyguanosine [extraorganism;cytosol](secondary symport) (TRANS-RXN-DEOXYGUANOSINE)
   deoxyguanosine [extraorganism] + h+ [periplasm] -> h+ [cytosol] + deoxyguanosine [cytosol]
   Genes: ACIAD_RS10920 [ACIAD2389]

23. transport of octadenoate [extraorganism;cytosol](secondary symport) (TRANS-RXN-C18:0)
   octadenoate [extraorganism] + h+ [periplasm] <-> h+ [cytosol] + octadenoate [cytosol]
   Genes: ACIAD_RS03860 [ACIAD0835] or ACIAD_RS06595 [ACIAD1427] or ACIAD_RS12605 [ACIAD2788] or ACIAD_RS15345 [ACIAD3392]

24. transport of hexadecanoate [extraorganism;cytosol](secondary symport) (TRANS-RXN-C16:0)
   hexadecanoate [extraorganism] + h+ [periplasm] <-> h+ [cytosol] + hexadecanoate [cytosol]
   Genes: ACIAD_RS03860 [ACIAD0835] or ACIAD_RS06595 [ACIAD1427] or ACIAD_RS12605 [ACIAD2788] or ACIAD_RS15345 [ACIAD3392]

25. transport of ethanol-amine [extraorganism;cytosol](secondary symport) (TRANS-RXN-ETHANOL-AMINE)
   ethanol-amine [extraorganism] + h+ [periplasm] -> h+ [cytosol] + ethanol-amine [cytosol]
   Genes: eat [ACIAD1458]

26. transport of glycine [extraorganism;cytosol](secondary symport) (TRANS-RXN-62B)
   glycine [extraorganism] + h+ [periplasm] -> h+ [cytosol] + glycine [cytosol]
   Genes: ACIAD_RS00550 [ACIAD0118] or ACIAD_RS12105 [ACIAD2662]

27. transport of na+ [extraorganism;cytosol](secondary antiport) (TRANS-RXN-NA-CPA1)
   h+ [cytosol] + na+ [extraorganism] <-> na+ [cytosol] + h+ [periplasm]
   Genes: ACIAD_RS12940 [ACIAD2867]

28. cytochrome oxidase bd (CYT-UBIQUINOL-OXID-D-RXN)
   o2 [cytosol] + 4 h+ [cytosol] + 2 ubiquinol(40) [cytosol] -> 2 ubiquinone(40) [cytosol] + 2 h2o [cytosol] + 4 h+ [periplasm]
   Genes: ACIAD_RS10475 [ACIAD2290] and cydB [ACIAD2291]

29. transport of co2 [extraorganism;cytosol](passive) (TRANS-RXN-CARBON-DIOXIDE)
   co2 [extraorganism] <-> co2 [cytosol]

30. transport of phosphate [extraorganism;cytosol](secondary symport) (TRANS-RXN-PI)
   phosphate [extraorganism] + h+ [periplasm] -> phosphate [cytosol] + h+ [cytosol]
   Genes: ACIAD_RS16450 [ACIAD3641]

31. transport of p-hydroxybenzoate [extraorganism;cytosol](secondary symport) (TRANS-RXNIM-5788)
   h+ [periplasm] + p-hydroxybenzoate [extraorganism] <-> h+ [cytosol] + p-hydroxybenzoate [cytosol]
   Genes: pcaK [ACIAD1709]

32. transport of malonate [extraorganism;cytosol](secondary symport) (TRANS-RXNIM-5786)
   na+ [extraorganism] + malonate [extraorganism] <-> malonate [cytosol] + na+ [cytosol]
   Genes: madL [ACIAD1760] and madM [ACIAD1761]

33. transport of malonate [extraorganism;cytosol](secondary symport) (TRANS-RXN-MALONATE)
   malonate [extraorganism] + h+ [periplasm] <-> malonate [cytosol] + h+ [cytosol]
   Genes: ACIAD_RS03260 [ACIAD0710] or ACIAD_RS13355 [ACIAD2956]

34. transport of succinate [extraorganism;cytosol](secondary symport) (TRANS-RXN-SUC)
   h+ [periplasm] + succinate [extraorganism] -> succinate [cytosol] + h+ [cytosol]
   Genes: ACIAD_RS10205 [ACIAD2227]

35. transport of l-asparagine [extraorganism;cytosol](passive) (TRANS-RXN-ASN)
   l-asparagine [extraorganism] -> l-asparagine [cytosol]

36. transport of no3- [extraorganism;cytosol](primary active atp) (TRANS-RXNIM-5771)
   no3- [extraorganism] + h2o [cytosol] + atp [cytosol] -> phosphate [cytosol] + no3- [cytosol] + adp [cytosol]
   Genes: ACIAD_RS08815 [ACIAD1914] and ACIAD_RS06765 [ACIAD1463] and ACIAD_RS06775 [ACIAD1465] and ACIAD_RS06770 [ACIAD1464]

37. transport of no3- [extraorganism;cytosol](secondary symport) (TRANS-RXNIM-5773)
   no3- [extraorganism] + h+ [periplasm] <-> h+ [cytosol] + no3- [cytosol]
   Genes: ACIAD_RS08805 [ACIAD1911]

38. transport of salicylate [extraorganism;cytosol](passive) (TRANS-RXN-CPD-110)
   salicylate [extraorganism] -> salicylate [cytosol]

39. transport of quinate [extraorganism;periplasm](passive) (TRANS-RXN-QUINATE)
   quinate [extraorganism] <-> quinate [periplasm]
   Genes: ACIAD_RS07905 [ACIAD1715] or ACIAD_RS13475 [ACIAD2984]

40. transport of (r)-3-hydroxybutanoate [extraorganism;cytosol](passive) (TRANS-RXN-CPD-335)
   (r)-3-hydroxybutanoate [extraorganism] <-> (r)-3-hydroxybutanoate [cytosol]
   Genes: ACIAD_RS11400 [ACIAD2510]

41. transport of lactate [extraorganism;cytosol](secondary symport) (TRANS-RXN-104)
   lactate [extraorganism] + h+ [periplasm] -> lactate [cytosol] + h+ [cytosol]
   Genes: lldP [ACIAD0106]

42. transport of lactate [extraorganism;cytosol](passive) (TRANS-RXN-L-LACTATE)
   lactate [extraorganism] <-> lactate [cytosol]

43. transport of uracil [extraorganism;cytosol](secondary symport) (TRANS-RXN-132)
   uracil [extraorganism] + h+ [periplasm] -> h+ [cytosol] + uracil [cytosol]
   Genes: ACIAD_RS16405 [ACIAD3628] or rutG [ACIAD0031] or ACIAD_RS00635 [ACIAD0136] or ACIAD_RS03220 [ACIAD0702] or ACIAD_RS03495 [ACIAD0762] or ACIAD_RS05725 [ACIAD1243]

44. transport of ethanol [extraorganism;cytosol](passive) (TRANS-RXN-ETOH)
   ethanol [extraorganism] <-> ethanol [cytosol]

45. transport of no2- [cytosol;extraorganism](passive) (TRANS-RXN-1-BIS)
   no2- [cytosol] <-> no2- [extraorganism]
   Genes: ACIAD_RS08300 [ACIAD1800] or ACIAD_RS16255 [ACIAD3593]

46. transport of malate [extraorganism;cytosol](secondary symport) TDT family (TRANS-RXN-MAL)
   malate [extraorganism] + h+ [periplasm] -> malate [cytosol] + h+ [cytosol]
   Genes: ACIAD_RS00130 [ACIAD0024]

47. transport of citrate [extraorganism;cytosol](secondary symport) (TRANS-RXN-CIT-MFS)
   citrate [extraorganism] + h+ [periplasm] <-> citrate [cytosol] + h+ [cytosol]
   Genes: tcuC [ACIAD0395] or tcuC [ACIAD1541]

48. transport of l-phenylalanine [extraorganism;cytosol](secondary symport) (TRANS-RXN-PHE)
   l-phenylalanine [extraorganism] + h+ [periplasm] <-> h+ [cytosol] + l-phenylalanine [cytosol]
   Genes: ACIAD_RS06180 [ACIAD1343] or ACIAD_RS13410 [ACIAD2969]

49. transport of l-tyrosine [extraorganism;cytosol](secondary symport) (TRANS-RXN-TYR)
   l-tyrosine [extraorganism] + h+ [periplasm] <-> l-tyrosine [cytosol] + h+ [cytosol]
   Genes: ACIAD_RS06180 [ACIAD1343] or ACIAD_RS13410 [ACIAD2969]

50. transport of pentanoate [extraorganism;cytosol](secondary symport) (TRANS-RXN-C5:0)
   pentanoate [extraorganism] + h+ [periplasm] <-> h+ [cytosol] + pentanoate [cytosol]
   Genes: ACIAD_RS03860 [ACIAD0835] or ACIAD_RS06595 [ACIAD1427] or ACIAD_RS12605 [ACIAD2788] or ACIAD_RS15345 [ACIAD3392]

51. transport of fe+2 [extraorganism;cytosol](passive) (TRANS-RXN-FE_PLUS_2)
   fe+2 [extraorganism] <-> fe+2 [cytosol]
   Genes: feoB [ACIAD0268] or ACIAD_RS06790 [ACIAD1471] or ACIAD_RS02410 [ACIAD0531]

52. transport of o2 [extraorganism;cytosol](passive) (TRANS-RXN-OXYGEN-MOLECULE)
   o2 [extraorganism] <-> o2 [cytosol]

53. transport of acetate [extraorganism;cytosol](passive) (TRANS-RXN-ACET)
   acetate [extraorganism] <-> acetate [cytosol]

54. transport of l-threonine [cytosol;extraorganism](secondary antiport) (TRANS-RXN-THR-EFLX)
   h+ [periplasm] + l-threonine [cytosol] -> h+ [cytosol] + l-threonine [extraorganism]
   Genes: ACIAD_RS03480 [ACIAD0759] or ACIAD_RS13455 [ACIAD2980] or ACIAD_RS14340 [ACIAD3166]

55. transport of l-proline [extraorganism;cytosol](passive) (TRANS-RXNIM-5747-BIS)
   l-proline [extraorganism] <-> l-proline [cytosol]
   Genes: proP [ACIAD2280] or ACIAD_RS04780 [ACIAD1036]

56. transport of glycerol [cytosol;extraorganism](passive) (TRANS-RXN-GLYCEROL-OUT)
   glycerol [cytosol] -> glycerol [extraorganism]

57. transport of cytosine [extraorganism;cytosol](secondary symport) (TRANS-RXNIM-5736)
   h+ [periplasm] + cytosine [extraorganism] -> h+ [cytosol] + cytosine [cytosol]
   Genes: ACIAD_RS11540 [ACIAD2541]

58. transport of d-serine [extraorganism;cytosol](passive) (TRANS-RXNIM-5731)
   d-serine [extraorganism] -> d-serine [cytosol]
   Genes: ACIAD_RS00550 [ACIAD0118] or ACIAD_RS12105 [ACIAD2662]

59. transport of 2-aminobenzoate [extraorganism;cytosol](passive) (TRANS-RXN-ANTHRANILATE)
   2-aminobenzoate [extraorganism] <-> 2-aminobenzoate [cytosol]

60. transport of 2,3-butanediol [extraorganism;cytosol](passive) (TRANS-RXN-BUTANEDIOL)
   2,3-butanediol [extraorganism] -> 2,3-butanediol [cytosol]

61. peptidoglycan synthesis (PEPTIDOSYN-RXN)
   undecaprenyl-pyrophosphoryl-murnac-(pentapeptide)-n-acetylglucosamine [cytosol] -> undecaprenyl diphosphate [cytosol] + 0.9208 generic peptidoglycan (mass) [extraorganism] + 0.8 d-alanine [extraorganism]

62. transport of d-alanine [extraorganism;cytosol](passive) (TRANS-RXNIM-5733)
   d-alanine [extraorganism] -> d-alanine [cytosol]
   Genes: ACIAD_RS00550 [ACIAD0118] or ACIAD_RS12105 [ACIAD2662]

63. transport of dodecanoate [extraorganism;cytosol](secondary symport) (TRANS-RXN-C12:0)
   dodecanoate [extraorganism] + h+ [periplasm] <-> h+ [cytosol] + dodecanoate [cytosol]
   Genes: ACIAD_RS03860 [ACIAD0835] or ACIAD_RS06595 [ACIAD1427] or ACIAD_RS12605 [ACIAD2788] or ACIAD_RS15345 [ACIAD3392]

64. transport of betaine [extraorganism;cytosol](passive) (TRANS-RXNIM-5747)
   betaine [extraorganism] <-> betaine [cytosol]
   Genes: proP [ACIAD2280] or ACIAD_RS04780 [ACIAD1036]

65. transport of propionate [extraorganism;cytosol](passive) (TRANS-RXN-PROPIONATE)
   propionate [extraorganism] <-> propionate [cytosol]

66. transport of guanosine [extraorganism;cytosol](secondary symport) (TRANS-RXN-GUANOSINE)
   guanosine [extraorganism] + h+ [periplasm] -> guanosine [cytosol] + h+ [cytosol]
   Genes: ACIAD_RS10920 [ACIAD2389]

67. transport of toluene [extraorganism;cytosol](primary active atp) (TRANS-RXNIM-5895)
   toluene [extraorganism] + h2o [cytosol] + atp [cytosol] -> phosphate [cytosol] + toluene [cytosol] + adp [cytosol]
   Genes: ACIAD_RS14700 [ACIAD3241] and mlaD [ACIAD3242] and mlaE [ACIAD3243] and ACIAD_RS14715 [ACIAD3244]

68. transport of pyruvate [extraorganism;cytosol](passive) (TRANS-RXN-PYRUVATE)
   pyruvate [extraorganism] <-> pyruvate [cytosol]

69. transport of sorbate [extraorganism;cytosol](secondary symport) (TRANS-RXN-C6:2(c2,c4))
   sorbate [extraorganism] + h+ [periplasm] <-> h+ [cytosol] + sorbate [cytosol]
   Genes: ACIAD_RS03860 [ACIAD0835] or ACIAD_RS06595 [ACIAD1427] or ACIAD_RS12605 [ACIAD2788] or ACIAD_RS15345 [ACIAD3392]

70. transport of pimelate [extraorganism;cytosol](secondary symport) (TRANS-RXN-CPD-205)
   h+ [periplasm] + pimelate [extraorganism] <-> h+ [cytosol] + pimelate [cytosol]
   Genes: ACIAD_RS07805 [ACIAD1694]

71. transport of fe+2 [extraorganism;cytosol](secondary symport) (TRANS-RXN-FE-NRAMP)
   fe+2 [extraorganism] + h+ [periplasm] -> h+ [cytosol] + fe+2 [cytosol]
   Genes: ACIAD_RS11450 [ACIAD2521]

72. transport of benzoate [extraorganism;periplasm](passive) (TRANS-RXNIM-5808)
   benzoate [extraorganism] <-> benzoate [periplasm]
   Genes: benP [ACIAD1433]

73. transport of benzoate [periplasm;cytosol](secondary symport) reversible (TRANS-RXNIM-5805)
   h+ [periplasm] + benzoate [periplasm] <-> benzoate [cytosol] + h+ [cytosol]
   Genes: benK [ACIAD1434] or ACIAD_RS08370 [ACIAD1815]

74. transport of benzoate [periplasm;cytosol](secondary symport) irreversible (TRANS-RXNIM-5803)
   h+ [periplasm] + benzoate [periplasm] -> benzoate [cytosol] + h+ [cytosol]
   Genes: benE [ACIAD1440] or ACIAD_RS09125 [ACIAD1982]

75. transport of betaine [extraorganism;cytosol](secondary symport) (TRANS-RXN-29A)
   betaine [extraorganism] + h+ [periplasm] -> h+ [cytosol] + betaine [cytosol]
   Genes: ACIAD_RS15655 [ACIAD3460] or ACIAD_RS04660 [ACIAD1011]

76. transport of suberate [extraorganism;cytosol](secondary symport) (TRANS-RXN-SUBERATE)
   suberate [extraorganism] + h+ [periplasm] <-> suberate [cytosol] + h+ [cytosol]
   Genes: ACIAD_RS07805 [ACIAD1694]

77. 3,4-dihydroxybenzoate periplasm-cytoplasm transport (TRANS-RXN-3,4-DIHYDROXYBENZOATE-PERIP)
   protocatechuate [periplasm] <-> protocatechuate [cytosol]
   Genes: pcaK [ACIAD1709] or ACIAD_RS04520 [ACIAD0982]

78. transport of shikimate [extraorganism;periplasm](passive) (TRANS-RXN-SHIKIMATE)
   shikimate [extraorganism] <-> shikimate [periplasm]
   Genes: ACIAD_RS07905 [ACIAD1715] or ACIAD_RS13475 [ACIAD2984]

79. transport of shikimate [periplasm;cytosol](secondary symport) (TRANS-RXN-27)
   shikimate [periplasm] + h+ [periplasm] -> h+ [cytosol] + shikimate [cytosol]
   Genes: shiA [ACIAD0223]

80. transport of cis-hexadec-7-enoate [extraorganism;cytosol](secondary symport) (TRANS-RXN-C16:1(C7))
   cis-hexadec-7-enoate [extraorganism] + h+ [periplasm] <-> h+ [cytosol] + cis-hexadec-7-enoate [cytosol]
   Genes: ACIAD_RS03860 [ACIAD0835] or ACIAD_RS06595 [ACIAD1427] or ACIAD_RS12605 [ACIAD2788] or ACIAD_RS15345 [ACIAD3392]

81. transport of caffeate [extraorganism;periplasm](passive) (TRANS-RXN-CAFFEATE)
   caffeate [extraorganism] <-> caffeate [periplasm]

82. transport of caffeate [periplasm;cytosol](secondary symport) (TRANS-RXN-CAFFEATE-PERIP)
   caffeate [periplasm] + h+ [periplasm] <-> caffeate [cytosol] + h+ [cytosol]
   Genes: pcaK [ACIAD1709]

83. transport of 2-oxoglutarate [extraorganism;cytosol](passive) (TRANS-RXNIM-5794)
   2-oxoglutarate [extraorganism] <-> 2-oxoglutarate [cytosol]
   Genes: ACIAD_RS07575 [ACIAD1651]

84. transport of cis,cis-muconate [extraorganism;cytosol](secondary symport) (TRANS-RXNIM-5792)
   cis,cis-muconate [extraorganism] + h+ [periplasm] <-> cis,cis-muconate [cytosol] + h+ [cytosol]
   Genes: ACIAD_RS07750 [ACIAD1681] or ACIAD_RS07805 [ACIAD1694]

85. transport of h2o [extraorganism;cytosol](passive) (TRANS-RXN-WATER)
   h2o [extraorganism] <-> h2o [cytosol]

86. transport of tricarballylate [extraorganism;cytosol](secondary symport) (TRANS-RXNIM-5923)
   h+ [periplasm] + tricarballylate [extraorganism] <-> h+ [cytosol] + tricarballylate [cytosol]
   Genes: tcuC [ACIAD1541]

87. transport of thymidine [extraorganism;cytosol](secondary symport) (TRANS-RXN-THYMIDINE)
   h+ [periplasm] + thymidine [extraorganism] -> h+ [cytosol] + thymidine [cytosol]
   Genes: ACIAD_RS10920 [ACIAD2389]

88. transport of l-proline [extraorganism;cytosol](secondary symport) (TRANS-RXN-PRO)
   h+ [periplasm] + l-proline [extraorganism] -> l-proline [cytosol] + h+ [cytosol]
   Genes: ACIAD_RS05375 [ACIAD1168]

89. transport of fumarate [extraorganism;cytosol](secondary symport) (TRANS-RXN-FUM)
   fumarate [extraorganism] + h+ [periplasm] -> fumarate [cytosol] + h+ [cytosol]
   Genes: dctA [ACIAD1026] or ACIAD_RS10205 [ACIAD2227] or ACIAD_RS05475 [ACIAD1191] or sstT [ACIAD1866]

90. transport of 4-coumarate [extraorganism;cytosol](secondary symport) (TRANS-RXN-COUMARATE)
   4-coumarate [extraorganism] + h+ [periplasm] <-> 4-coumarate [cytosol] + h+ [cytosol]
   Genes: pcaK [ACIAD1709]

91. transport of l-glutamate [extraorganism;cytosol](primary active atp) (ABC-13-RXN)
   l-glutamate [extraorganism] + h2o [cytosol] + atp [cytosol] -> phosphate [cytosol] + l-glutamate [cytosol] + adp [cytosol]
   Genes: ACIAD_RS09450 [ACIAD2056] and ACIAD_RS09455 [ACIAD2058] and ACIAD_RS09460 [ACIAD2059] and ACIAD_RS09465 [ACIAD2061]

92. transport of d-glucarate [extraorganism;cytosol](passive) (TRANS-RXNIM-5876-BIS)
   d-glucarate [extraorganism] <-> d-glucarate [cytosol]
   Genes: ACIAD_RS00595 [ACIAD0127]

93. transport of l-glutamate [extraorganism;cytosol](secondary symport) (TRANS-RXN-122)
   l-glutamate [extraorganism] + na+ [extraorganism] -> l-glutamate [cytosol] + na+ [cytosol]
   Genes: gltS [ACIAD0804]

94. transport of glutarate [extraorganism;cytosol](secondary symport) (TRANS-RXN-GLUTARATE)
   glutarate [extraorganism] + h+ [periplasm] <-> h+ [cytosol] + glutarate [cytosol]
   Genes: ACIAD_RS07805 [ACIAD1694]

95. transport of cytidine [extraorganism;cytosol](secondary symport) (TRANS-RXN-CYTIDINE)
   cytidine [extraorganism] + h+ [periplasm] -> h+ [cytosol] + cytidine [cytosol]
   Genes: ACIAD_RS10920 [ACIAD2389]

96. transport of gluconate [extraorganism;cytosol](passive) (TRANS-RXN-GLUCONATE)
   gluconate [extraorganism] -> gluconate [cytosol]

97. transport of l-alanine [extraorganism;cytosol](secondary symport) (TRANS-RXNIM-5847)
   l-alanine [extraorganism] + na+ [extraorganism] -> l-alanine [cytosol] + na+ [cytosol]
   Genes: ACIAD_RS03725 [ACIAD0805]

98. transport of 3-dehydro-shikimate [periplasm;cytosol](secondary symport) (TRANS-RXN-27-BIS)
   3-dehydro-shikimate [periplasm] + h+ [periplasm] -> 3-dehydro-shikimate [cytosol] + h+ [cytosol]
   Genes: shiA [ACIAD0223]

99. transport of citrate [extraorganism;cytosol](secondary symport) (TRANS-RXN-201)
   citrate [extraorganism] + h+ [periplasm] -> citrate [cytosol] + h+ [cytosol]
   Genes: ACIAD_RS04950 [ACIAD1074] or ACIAD_RS08890 [ACIAD1931] or ACIAD_RS12715 [ACIAD2818]

100. transport of decanoate [extraorganism;cytosol](secondary symport) (TRANS-RXN-C10:0)
   decanoate [extraorganism] + h+ [periplasm] <-> h+ [cytosol] + decanoate [cytosol]
   Genes: ACIAD_RS03860 [ACIAD0835] or ACIAD_RS06595 [ACIAD1427] or ACIAD_RS12605 [ACIAD2788] or ACIAD_RS15345 [ACIAD3392]

101. transport of so42- [extraorganism;cytosol](primary active atp) (ABC-70-RXN)
   so42- [extraorganism] + h2o [cytosol] + atp [cytosol] -> phosphate [cytosol] + so42- [cytosol] + adp [cytosol]
   Genes: (ACIAD_RS15240 [ACIAD3369] or ACIAD_RS11785 [ACIAD2591]) and cysT [ACIAD2594] and cysW [ACIAD2595] and ACIAD_RS11805 [ACIAD2596]

102. transport of chlorogenate [extraorganism;periplasm](passive) (TRANS-RXN-CHLOROGENATE)
   chlorogenate [extraorganism] -> chlorogenate [periplasm]

103. transport of l-proline [extraorganism;cytosol](secondary symport) (TRANS-RXN-118)
   na+ [extraorganism] + l-proline [extraorganism] -> l-proline [cytosol] + na+ [cytosol]
   Genes: putP [ACIAD1649]

104. transport of sebacate [extraorganism;cytosol](secondary symport) (TRANS-RXN-CPD-3623)
   sebacate [extraorganism] + h+ [periplasm] <-> h+ [cytosol] + sebacate [cytosol]
   Genes: ACIAD_RS07805 [ACIAD1694]

105. transport of l-aspartate [extraorganism;cytosol](primary active atp) (TRANS-RXNIM-5899)
   l-aspartate [extraorganism] + h2o [cytosol] + atp [cytosol] -> phosphate [cytosol] + l-aspartate [cytosol] + adp [cytosol]
   Genes: ACIAD_RS09450 [ACIAD2056] and ACIAD_RS09455 [ACIAD2058] and ACIAD_RS09460 [ACIAD2059] and ACIAD_RS09465 [ACIAD2061]

106. transport of octane [extraorganism;cytosol](passive) (TRANS-RXN-CPD-148)
   octane [extraorganism] -> octane [cytosol]

107. transport of homoserine lactone [cytosol;extraorganism](secondary antiport) (TRANS-RXN-242A-BIS)
   homoserine lactone [cytosol] + h+ [periplasm] -> homoserine lactone [extraorganism] + h+ [cytosol]
   Genes: ACIAD_RS00805 [ACIAD0173]

108. transport of l-glutamate [extraorganism;cytosol](secondary symport) (TRANS-RXN-162)
   l-glutamate [extraorganism] + h+ [periplasm] -> h+ [cytosol] + l-glutamate [cytosol]
   Genes: ACIAD_RS06160 [ACIAD1339] or ACIAD_RS01515 [ACIAD0319] or gltP [ACIAD0481] or ACIAD_RS14645 [ACIAD3230]

109. transport of d-methionine [extraorganism;cytosol](primary active atp) (TRANS-RXNIM-5753)
   d-methionine [extraorganism] + h2o [cytosol] + atp [cytosol] -> phosphate [cytosol] + d-methionine [cytosol] + adp [cytosol]
   Genes: ACIAD_RS09490 [ACIAD2068] and ACIAD_RS09495 [ACIAD2069] and ACIAD_RS09500 [ACIAD2070] or ACIAD_RS11195 [ACIAD2449] and ACIAD_RS11200 [ACIAD2450] and ACIAD_RS11205 [ACIAD2451]

110. transport of h2o [extraorganism;periplasm](passive) (TRANS-RXN-WATER-PERIP)
   h2o [extraorganism] <-> h2o [periplasm]

111. transport of 4-hydroxybenzyl alcohol [extraorganism;cytosol](passive) (TRANS-RXN-4-HYDROXY-BENZYL-ALCOHOL)
   4-hydroxybenzyl alcohol [extraorganism] <-> 4-hydroxybenzyl alcohol [cytosol]

112. transport of l-methionine [extraorganism;cytosol](primary active atp) (TRANS-RXNIM-5742)
   l-methionine [extraorganism] + h2o [cytosol] + atp [cytosol] -> phosphate [cytosol] + l-methionine [cytosol] + adp [cytosol]
   Genes: ACIAD_RS11195 [ACIAD2449] and ACIAD_RS11200 [ACIAD2450] and ACIAD_RS11205 [ACIAD2451]

113. transport of l-aspartate [extraorganism;cytosol](secondary symport) (TRANS-RXN-L-ASPARTATE)
   l-aspartate [extraorganism] + h+ [periplasm] -> h+ [cytosol] + l-aspartate [cytosol]
   Genes: dctA [ACIAD1026] or ACIAD_RS10205 [ACIAD2227] or ACIAD_RS05475 [ACIAD1191] or sstT [ACIAD1866]

114. transport of 4-hydroxybenzylacetate [extraorganism;cytosol](passive) (TRANS-RXN-CPDIM-6115)
   4-hydroxybenzylacetate [extraorganism] <-> 4-hydroxybenzylacetate [cytosol]

115. transport of 3,4-dihydroxyphenylpropionate [extraorganism;cytosol](passive) (TRANS-RXN-CPDIM-6116)
   3,4-dihydroxyphenylpropionate [extraorganism] <-> 3,4-dihydroxyphenylpropionate [cytosol]

116. transport of ethylsalicylate [extraorganism;cytosol](passive) (TRANS-RXN-CPDIM-6112)
   ethylsalicylate [extraorganism] <-> ethylsalicylate [cytosol]

117. transport of nicotinamide nucleotide [extraorganism;cytosol](passive) (TRANS-RXN-NMN)
   nicotinamide nucleotide [extraorganism] -> nicotinamide nucleotide [cytosol]
   Genes: pnuC [ACIAD1033]

118. transport of 4-aminobutyrate [extraorganism;cytosol](secondary symport) (TRANS-RXN-57)
   4-aminobutyrate [extraorganism] + h+ [periplasm] -> h+ [cytosol] + 4-aminobutyrate [cytosol]
   Genes: ACIAD_RS15600 [ACIAD3448]

119. transport of 4-guanidinobutanoate [extraorganism;cytosol](passive) (TRANS-RXN-CPD-592)
   4-guanidinobutanoate [extraorganism] <-> 4-guanidinobutanoate [cytosol]

120. transport of cis-octadec-9-enoate [extraorganism;cytosol](secondary symport) (TRANS-RXN-C18:1(C9))
   cis-octadec-9-enoate [extraorganism] + h+ [periplasm] <-> h+ [cytosol] + cis-octadec-9-enoate [cytosol]
   Genes: ACIAD_RS03860 [ACIAD0835] or ACIAD_RS06595 [ACIAD1427] or ACIAD_RS12605 [ACIAD2788] or ACIAD_RS15345 [ACIAD3392]

121. transport of salicylacetate [extraorganism;cytosol](passive) (TRANS-RXN-CPDIM-6114)
   salicylacetate [extraorganism] <-> salicylacetate [cytosol]

122. transport of adipate [extraorganism;cytosol](secondary symport) (TRANS-RXN-ADIPATE)
   adipate [extraorganism] + h+ [periplasm] <-> h+ [cytosol] + adipate [cytosol]
   Genes: ACIAD_RS07805 [ACIAD1694]

123. transport of vanillate [extraorganism;cytosol](secondary symport) (TRANS-RXNIM-5837)
   vanillate [extraorganism] + h+ [periplasm] <-> vanillate [cytosol] + h+ [cytosol]
   Genes: ACIAD_RS04520 [ACIAD0982]

124. transport of deoxycytidine [extraorganism;cytosol](secondary symport) (TRANS-RXN-DEOXYCYTIDINE)
   deoxycytidine [extraorganism] + h+ [periplasm] -> h+ [cytosol] + deoxycytidine [cytosol]
   Genes: ACIAD_RS10920 [ACIAD2389]

125. transport of d-lactate [extraorganism;cytosol](secondary symport) (TRANS-RXN-104-BIS)
   d-lactate [extraorganism] + h+ [periplasm] <-> d-lactate [cytosol] + h+ [cytosol]
   Genes: lldP [ACIAD0106]

126. transport of coniferyl aldehyde [extraorganism;cytosol](secondary symport) (TRANS-RXN-CONIFERYL-ALDEHYDE)
   coniferyl aldehyde [extraorganism] + h+ [periplasm] <-> h+ [cytosol] + coniferyl aldehyde [cytosol]
   Genes: pcaK [ACIAD1709]

127. transport of so42- [extraorganism;cytosol](secondary symport) (TRANS-RXN-151)
   so42- [extraorganism] + h+ [periplasm] -> h+ [cytosol] + so42- [cytosol]
   Genes: ACIAD_RS15315 [ACIAD3384] or ACIAD_RS05715 [ACIAD1241]

128. transport of butanoate [extraorganism;cytosol](passive) (TRANS-RXN-BUTYRIC_ACID)
   butanoate [extraorganism] -> butanoate [cytosol]

129. transport of so3-2 [cytosol;extraorganism](passive) (TRANS-RXN-SO3-OUT)
   so3-2 [cytosol] -> so3-2 [extraorganism]

130. transport of d-galactarate [extraorganism;cytosol](passive) (TRANS-RXNIM-5876)
   d-galactarate [extraorganism] <-> d-galactarate [cytosol]
   Genes: ACIAD_RS00595 [ACIAD0127]

131. transport of xanthine [extraorganism;cytosol](secondary symport) (TRANS-RXNIM-5874)
   xanthine [extraorganism] + h+ [periplasm] -> xanthine [cytosol] + h+ [cytosol]
   Genes: rutG [ACIAD0031] or ACIAD_RS00635 [ACIAD0136] or ACIAD_RS03220 [ACIAD0702] or ACIAD_RS03495 [ACIAD0762] or ACIAD_RS05725 [ACIAD1243]

132. transport of nh4+ [extraorganism;cytosol](passive) (TRANS-RXNIM-5720)
   nh4+ [extraorganism] <-> nh4+ [cytosol]
   Genes: ACIAD_RS13360 [ACIAD2958] or ACIAD_RS01155 [ACIAD0245] or ACIAD_RS11505 [ACIAD2534]

133. transport of uridine [extraorganism;cytosol](secondary symport) (TRANS-RXN-URIDINE)
   uridine [extraorganism] + h+ [periplasm] -> h+ [cytosol] + uridine [cytosol]
   Genes: ACIAD_RS10920 [ACIAD2389]

134. transport of tetradecanoate [extraorganism;cytosol](secondary symport) (TRANS-RXN-C14:0)
   tetradecanoate [extraorganism] + h+ [periplasm] <-> h+ [cytosol] + tetradecanoate [cytosol]
   Genes: ACIAD_RS03860 [ACIAD0835] or ACIAD_RS06595 [ACIAD1427] or ACIAD_RS12605 [ACIAD2788] or ACIAD_RS15345 [ACIAD3392]

135. transport of choline [extraorganism;cytosol](secondary symport) (TRANS-RXN-99)
   h+ [periplasm] + choline [extraorganism] -> h+ [cytosol] + choline [cytosol]
   Genes: ACIAD_RS04660 [ACIAD1011] or ACIAD_RS04665 [ACIAD1012] or ACIAD_RS15655 [ACIAD3460]

136. transport of malate [extraorganism;cytosol](secondary symport) DAACS family (TRANS-RXN-MAL-DAACS)
   malate [extraorganism] + h+ [periplasm] -> malate [cytosol] + h+ [cytosol]
   Genes: dctA [ACIAD1026] or ACIAD_RS10205 [ACIAD2227] or ACIAD_RS05475 [ACIAD1191] or sstT [ACIAD1866]

137. transport of fructose [extraorganism;cytosol](secondary antiport) (TRANS-RXNIM-5901)
   phosphoenolpyruvate [cytosol] + fructose [extraorganism] -> pyruvate [cytosol] + fructose-1-phosphate [cytosol]
   Genes: ACIAD1990 and ACIAD_RS09175 [ACIAD1993] and ACIAD_RS13825 [ACIAD3058]

138. transport of purine [extraorganism;cytosol](secondary symport) (TRANS-RXNIM-5736-BIS)
   purine [extraorganism] + h+ [periplasm] -> h+ [cytosol] + purine [cytosol]
   Genes: ACIAD_RS11540 [ACIAD2541]

139. transport of inosine [extraorganism;cytosol](secondary symport) (TRANS-RXN-INOSINE)
   inosine [extraorganism] + h+ [periplasm] <-> inosine [cytosol] + h+ [cytosol]
   Genes: ACIAD_RS10920 [ACIAD2389]

140. transport of urea [extraorganism;cytosol](passive) (TRANS-RXN-UREA)
   urea [extraorganism] <-> urea [cytosol]

141. transport of l-arginine [extraorganism;cytosol](secondary symport) (TRANS-RXNIM-5812)
   l-arginine [extraorganism] + h+ [periplasm] -> h+ [cytosol] + l-arginine [cytosol]
   Genes: ACIAD_RS06545 [ACIAD1417]

142. transport of l-arginine [cytosol;extraorganism](secondary antiport) (TRANS-RXNIM-5839-BIS)
   l-arginine [cytosol] + h+ [periplasm] -> h+ [cytosol] + l-arginine [extraorganism]
   Genes: ACIAD_RS04455 [ACIAD0966]

143. transport of glycolate [extraorganism;cytosol](secondary symport) (TRANS-RXN-105)
   glycolate [extraorganism] + h+ [periplasm] <-> h+ [cytosol] + glycolate [cytosol]
   Genes: lldP [ACIAD0106]

144. transport of glycolate [cytosol;extraorganism](passive) (TRANS-RXN-GLYCOLLATE-OUT)
   glycolate [cytosol] -> glycolate [extraorganism]

145. transport of formate [cytosol;extraorganism](passive) (TRANS-RXN-1)
   formate [cytosol] -> formate [extraorganism]
   Genes: ACIAD_RS08300 [ACIAD1800] or ACIAD_RS16255 [ACIAD3593]

146. transport of formate [extraorganism;cytosol](secondary symport) (TRANS-RXN-FORMATE)
   h+ [periplasm] + formate [extraorganism] <-> formate [cytosol] + h+ [cytosol]
   Genes: ACIAD_RS09635 [ACIAD2100]

147. transport of l-lysine [extraorganism;cytosol](secondary symport) (TRANS-RXN-58)
   l-lysine [extraorganism] + h+ [periplasm] -> h+ [cytosol] + l-lysine [cytosol]
   Genes: ACIAD_RS03210 [ACIAD0700]

148. transport of l-lysine [cytosol;extraorganism](secondary antiport) (TRANS-RXNIM-5839)
   l-lysine [cytosol] + h+ [periplasm] -> l-lysine [extraorganism] + h+ [cytosol]
   Genes: ACIAD_RS04455 [ACIAD0966]